Bacillus subtilis 168: enzymatic reactions outside pathways, EC 1.6

Source: BsubCyc

Reactions:
- an oxidized electron carrier + NADH + H+ <=> a reduced two electron carrier + NAD+ (EC 1.6.99.3; NADH-DEHYDROGENASE-RXN)
   enzyme: NADH dehydrogenase, encoded by ndh (BSU12290)
   enzyme: alkyl hydroperoxide reductase (large subunit), encoded by ahpF (BSU40100)
